ergosterol + UDP-alpha-D-glucose = ergosteryl 3-beta-D-glucoside + UDP + H(+)
Rhea reaction RHEA:61836

Left side:
- ergosterol: CHEBI:16933; formula C28H44O, charge 0; SMILES CC(C)[C@@H](C)/C=C/[C@@H](C)[C@H]1CC[C@H]2C3=CC=C4C[C@@H](O)CC[C@]4(C)[C@H]3CC[C@]12C
- UDP-alpha-D-glucose [UDP-α-D-glucose(2−)]: CHEBI:58885; formula C15H22N2O17P2, charge -2; SMILES O=c1ccn([C@@H]2O[C@H](COP(=O)([O-])OP(=O)([O-])O[C@H]3O[C@H](CO)[C@@H](O)[C@H](O)[C@H]3O)[C@@H](O)[C@H]2O)c(=O)[nH]1
Right side:
- ergosteryl 3-beta-D-glucoside [ergosteryl 3-β-D-glucoside]: CHEBI:52973; formula C34H54O6, charge 0; SMILES CC(C)[C@@H](C)/C=C/[C@@H](C)[C@H]1CC[C@H]2C3=CC=C4C[C@@H](O[C@@H]5O[C@H](CO)[C@@H](O)[C@H](O)[C@H]5O)CC[C@]4(C)[C@H]3CC[C@]12C
- UDP [UDP(3−)]: CHEBI:58223; formula C9H11N2O12P2, charge -3; SMILES O=c1ccn([C@@H]2O[C@H](COP(=O)([O-])OP(=O)([O-])[O-])[C@@H](O)[C@H]2O)c(=O)[nH]1
- H(+) [hydron]: CHEBI:15378; formula H, charge 1; SMILES [H+]
Reaction SMILES (left to right): [H][C@@]12CC[C@]([H])([C@H](C)/C=C/[C@H](C)C(C)C)[C@@]1(C)CC[C@@]1([H])/C2=C\C=C2\C[C@@H](O)CC[C@@]21C.O=C1C=CN([C@@H]2O[C@H](COP(=O)([O-])OP(=O)([O-])O[C@H]3O[C@H](CO)[C@@H](O)[C@H](O)[C@H]3O)[C@@H](O)[C@H]2O)C(=O)N1>>[H][C@@]12CC[C@]([H])([C@H](C)/C=C/[C@H](C)C(C)C)[C@@]1(C)CC[C@@]1([H])/C2=C\C=C2\C[C@@H](O[C@@H]3O[C@H](CO)[C@@H](O)[C@H](O)[C@H]3O)CC[C@@]21C.O=C1C=CN([C@@H]2O[C@H](COP(=O)([O-])OP(=O)([O-])[O-])[C@@H](O)[C@H]2O)C(=O)N1.[H+]
Status: approved, chemically balanced.
Gene Ontology function: GO:0016906 sterol 3-beta-glucosyltransferase activity
Cross-references: MetaCyc RXN-16975
Specific form of: a sterol + UDP-alpha-D-glucose = a sterol 3-beta-D-glucoside + UDP + H(+) (RHEA:22724)

Enzymes curated in Swiss-Prot (26 proteins, 26 organisms):
- Candida albicans (strain SC5314 / ATCC MYA-2876) (Yeast): ATG26, Sterol 3-beta-glucosyltransferase (Q5A950; physiological direction left-to-right; experimental; PMID:10224056)
- Komagataella phaffii (strain GS115 / ATCC 20864) (Yeast) (Pichia pastoris): ATG26, Sterol 3-beta-glucosyltransferase (Q9Y751; physiological direction left-to-right; experimental; PMID:14585290)
- Saccharomyces cerevisiae (strain ATCC 204508 / S288c) (Baker's yeast): ATG26, Sterol 3-beta-glucosyltransferase (Q06321; physiological direction left-to-right; experimental; PMID:10224056)
- Aspergillus clavatus (strain ATCC 1007 / CBS 513.65 / DSM 816 / NCTC 3887 / NRRL 1 / QM 1276 / 107): atg26, Sterol 3-beta-glucosyltransferase (A1CFB3; physiological direction left-to-right; by similarity)
- Aspergillus fischeri (strain ATCC 1020 / DSM 3700 / CBS 544.65 / FGSC A1164 / JCM 1740 / NRRL 181 / WB 181) (Neosartorya fischeri): atg26, Sterol 3-beta-glucosyltransferase (A1CYS1; physiological direction left-to-right; by similarity)
- Aspergillus fumigatus (strain ATCC MYA-4609 / CBS 101355 / FGSC A1100 / Af293) (Neosartorya fumigata): atg26, Sterol 3-beta-glucosyltransferase (Q4WID6; physiological direction left-to-right; by similarity)
- Aspergillus nidulans (strain FGSC A4 / ATCC 38163 / CBS 112.46 / NRRL 194 / M139) (Emericella nidulans): atg26, Sterol 3-beta-glucosyltransferase (Q5B4C9; physiological direction left-to-right; by similarity)
- Aspergillus niger (strain ATCC MYA-4892 / CBS 513.88 / FGSC A1513): atg26, Sterol 3-beta-glucosyltransferase (A2QNQ5; physiological direction left-to-right; by similarity)
- Aspergillus oryzae (strain ATCC 42149 / RIB 40) (Yellow koji mold): atg26, Sterol 3-beta-glucosyltransferase (Q2U0C3; physiological direction left-to-right; by similarity)
- Aspergillus terreus (strain NIH 2624 / FGSC A1156): atg26, Sterol 3-beta-glucosyltransferase (Q0CKU4; physiological direction left-to-right; by similarity)
- Cryptococcus deneoformans (strain B-3501A) (Cryptococcus neoformans var. neoformans serotype D): ATG26, Sterol 3-beta-glucosyltransferase (P0CN91; physiological direction left-to-right; by similarity)
- Cryptococcus deneoformans (strain JEC21 / ATCC MYA-565) (Cryptococcus neoformans var. neoformans serotype D): ATG26, Sterol 3-beta-glucosyltransferase (P0CN90; physiological direction left-to-right; by similarity)
- Debaryomyces hansenii (strain ATCC 36239 / CBS 767 / BCRC 21394 / JCM 1990 / NBRC 0083 / IGC 2968) (Yeast) (Torulaspora hansenii): ATG26, Sterol 3-beta-glucosyltransferase (Q6BN88; physiological direction left-to-right; by similarity)
- Eremothecium gossypii (strain ATCC 10895 / CBS 109.51 / FGSC 9923 / NRRL Y-1056) (Yeast) (Ashbya gossypii): ATG26, Sterol 3-beta-glucosyltransferase (Q751Z4; physiological direction left-to-right; by similarity)
- Gibberella zeae (strain ATCC MYA-4620 / CBS 123657 / FGSC 9075 / NRRL 31084 / PH-1) (Wheat head blight fungus) (Fusarium graminearum): ATG26, Sterol 3-beta-glucosyltransferase ATG26 (I1S8Q3; physiological direction left-to-right; by similarity)
- Glomerella lagenarium (Anthracnose fungus) (Colletotrichum lagenarium): ATG26, Sterol 3-beta-glucosyltransferase (C4B4E5; physiological direction left-to-right; by similarity)
- Kluyveromyces lactis (strain ATCC 8585 / CBS 2359 / DSM 70799 / NBRC 1267 / NRRL Y-1140 / WM37) (Yeast) (Candida sphaerica): ATG26, Sterol 3-beta-glucosyltransferase (Q6CUV2; physiological direction left-to-right; by similarity)
- Leptosphaeria maculans (Blackleg fungus) (Phoma lingam): ATG26, Sterol 3-beta-glucosyltransferase (Q8NJS1; physiological direction left-to-right; by similarity)
- Neurospora crassa (strain ATCC 24698 / 74-OR23-1A / CBS 708.71 / DSM 1257 / FGSC 987): apg-12, Sterol 3-beta-glucosyltransferase (Q7S1I0; physiological direction left-to-right; by similarity)
- Parastagonospora nodorum (strain SN15 / ATCC MYA-4574 / FGSC 10173) (Glume blotch fungus) (Phaeosphaeria nodorum): ATG26, Sterol 3-beta-glucosyltransferase (Q0UY53; physiological direction left-to-right; by similarity)
- Penicillium rubens (strain ATCC 28089 / DSM 1075 / NRRL 1951 / Wisconsin 54-1255) (Penicillium chrysogenum): atg26, Sterol 3-beta-glucosyltransferase (A7KAN4; physiological direction left-to-right; by similarity)
- Pichia angusta (Yeast) (Hansenula polymorpha): ATG26, Sterol 3-beta-glucosyltransferase (A7KAK6; physiological direction left-to-right; by similarity)
- Saccharomyces cerevisiae (strain YJM789) (Baker's yeast): ATG26, Sterol 3-beta-glucosyltransferase (A7A179; physiological direction left-to-right; by similarity)
- Sclerotinia sclerotiorum (strain ATCC 18683 / 1980 / Ss-1) (White mold) (Whetzelinia sclerotiorum): atg26, Sterol 3-beta-glucosyltransferase (A7ERM5; physiological direction left-to-right; by similarity)
- Vanderwaltozyma polyspora (strain ATCC 22028 / DSM 70294 / BCRC 21397 / CBS 2163 / NBRC 10782 / NRRL Y-8283 / UCD 57-17) (Kluyveromyces polysporus): ATG26, Sterol 3-beta-glucosyltransferase (A7TF84; physiological direction left-to-right; by similarity)
- Yarrowia lipolytica (strain CLIB 122 / E 150) (Yeast) (Candida lipolytica): ATG26, Sterol 3-beta-glucosyltransferase (Q6C8M8; physiological direction left-to-right; by similarity)

Literature: PMID:17324374
